Reaction: L-homocysteine thiolactone [side 1] = L-homocysteine thiolactone [side 2]
Mass and charge balanced. Transport between compartments.
Compounds:
- L-homocysteine thiolactone (MNXM738607; chebi:233452), C4H8NOS, charge 1, SMILES [NH3+][C@H]1CCSC1=O

The same reaction in each source database:
- BiGG: Homocysteine thiolactone [extracellular] = Homocysteine thiolactone [cytosol]
- BiGG: Homocysteine thiolactone [model boundary] = Homocysteine thiolactone [extracellular]
- VMH: homocysteine thiolactone [cytosol] => homocysteine thiolactone [extracellular]

Names: Transport of HomocysteineThiolactone; Exchange of Homocysteine Thiolactone

Source identifiers: BiGG CE1401te, BiGG EX_CE1401_e, VMH CE1401te
MetaNetX MNXR155140
